Organism: Pasteurellales
Source: RegPrecise 3
Regulator type: Transcription factor
Regulation mode: repressor
Genomes: Haemophilus influenzae Rd KW20 (11 genes); Mannheimia succiniciproducens MBEL55E (6 genes); Haemophilus somnus 2336 (9 genes); Pasteurella multocida subsp. multocida str. Pm70 (8 genes); Actinobacillus succinogenes 130Z (9 genes); Actinobacillus pleuropneumoniae serovar 7 str. AP76 (6 genes); Haemophilus parasuis SH0165 (9 genes); Aggregatibacter aphrophilus NJ8700 (10 genes)
Most common sites: TGTACTAGTTTAATAGTGCA, TGCACTAGTTTAATAGTGTA, TGTACTACTATAATAGTGCA, TGTACTACTTTAATAGTACA, TGCACTAGTTTAATAGTACA, CGAACTAGTTTACTAGTACA

Regulated gene orthologs, most conserved first:
- trpB (Tryptophan synthase beta chain (EC 4.2.1.20)): 8 of 8 genomes (HI1431, MS1153, HSM_1311, PM0578, Asuc_1478, APP7_0546, HAPS_1993, NT05HA_0825)
- trpA (Tryptophan synthase alpha chain (EC 4.2.1.20)): 8 of 8 genomes (HI1432, MS1154, HSM_1310, PM0577, Asuc_1479, APP7_0547, HAPS_1992, NT05HA_0826)
- trpE (Anthranilate synthase, aminase component (EC 4.1.3.27)): 8 of 8 genomes (HI1387, MS1149, HSM_1315, PM0584, Asuc_1272, APP7_1221, HAPS_1997, NT05HA_0807)
- trpG (Anthranilate synthase, amidotransferase component (EC 4.1.3.27)): 7 of 8 genomes (HI1388, HSM_1314, PM0583, Asuc_1271, APP7_1222, HAPS_1996, NT05HA_0808)
- trpD (Anthranilate phosphoribosyltransferase (EC 2.4.2.18)): 7 of 8 genomes (HI1389, HSM_1313, PM0581, Asuc_1270, APP7_1223, HAPS_1995, NT05HA_0810)
- mtr (Tryptophan-specific transport protein): 6 of 8 genomes (HI0287, MS1895, HSM_0462, PM1192, Asuc_0628, NT05HA_1570)
- trpC (Indole-3-glycerol phosphate synthase (EC 4.1.1.48) / Phosphoribosylanthranilate isomerase (EC 5.3.1.24)): 6 of 8 genomes (HI1389.1, HSM_1312, PM0580, Asuc_1269, HAPS_1994, NT05HA_0811)
- aroG (2-keto-3-deoxy-D-arabino-heptulosonate-7-phosphate synthase (EC 2.5.1.54)): 6 of 8 genomes (HI1547, MS1184, HSM_1416, PM0563, Asuc_1428, APP7_0666)
- trpR (trp operon repressor): 5 of 8 genomes (HI0830, MS1566, HSM_1017, Asuc_1556, NT05HA_1280)
- COG4221 (Short-chain alcohol dehydrogenase of unknown specificity): 2 of 8 genomes (HI1430, NT05HA_0824)
- HI1388.1 (hypothetical protein): 2 of 8 genomes (HI1388.1, NT05HA_0809)
- HAPS_0395 (ABC transporter, substrate binding component): 1 of 8 genomes (HAPS_0395)
- HAPS_1139 (ABC transporter, inner-membrane component): 1 of 8 genomes (HAPS_1139)
- HAPS_1138 (ABC transporter, ATP-binding protein): 1 of 8 genomes (HAPS_1138)

Regulog: TrpR - Pasteurellales
Biological process: Tryptophan biosynthesis
Effector: Tryptophan
Regulator family: TrpR
